MNXR181411: alcohol dehydrogenase [NAD(P)+]

Reaction: (1S,2S,4R)-endo-fenchol (MNXM1371317) + NADP(+) (MNXM5) = decanal (MNXM7260) + NADPH (MNXM738702)
Not balanced or not checked.
Compounds:
- (1S,2S,4R)-endo-fenchol (MNXM1371317; chebi:15405), C10H18O, charge 0, SMILES CC1(C)[C@@H]2CC[C@@](C)(C2)[C@@H]1O
- NADP(+) (MNXM5; chebi:58349), C21H25N7O17P3, charge -3, SMILES NC(=O)C1=CC=C[N+]([C@@H]2O[C@H](COP(=O)([O-])OP(=O)([O-])OC[C@H]3O[C@@H](N4C=NC5=C4N=CN=C5N)[C@H](OP(=O)([O-])[O-])[C@@H]3O)[C@@H](O)[C@H]2O)=C1
- decanal (MNXM7260; chebi:31457), C10H20O, charge 0, SMILES CCCCCCCCCC=O
- NADPH (MNXM738702; chebi:57783), C21H26N7O17P3, charge -4, SMILES NC(=O)C1=CN([C@@H]2O[C@H](COP(=O)([O-])OP(=O)([O-])OC[C@H]3O[C@@H](N4C=NC5=C4N=CN=C5N)[C@H](OP(=O)([O-])[O-])[C@@H]3O)[C@@H](O)[C@H]2O)C=CC1
EC numbers: 1.1.1.71 (alcohol dehydrogenase [NAD(P)(+)])

The same reaction in each source database:
- ModelSEED rxn36078 (alcohol dehydrogenase [NAD(P)+]; ALCOHOL-DEHYDROGENASE-NADP+-RXN.c.metaexp.CPD-685_CPD-8490_NADP_NADPH; alcohol dehydrogenase [NAD(P)]; alcohol:NAD(P)+ oxidoreductase; aldehyde reductase (NADPH/NADH); retinal reductase): NADP + 3 H+ + Fenchyl alcohol = NADPH + Decanal
